The α-Aminooxy Acid-based K+/H+ Exchanger (AOA-K+/H+E) Family (TC 2.B.120)

Transporter Classification Database family. Class 2: Electrochemical Potential-driven Transporters; subclass 2.B: Nonribosomally synthesized porters.

The α-Aminooxy Acid-based K+/H+ Exchanger (AAA-K+/H+E) Family Shen et al. 2020 studied an α-aminooxy acid-based K+/H+ exchanger 2. Molecule 2 undergoes deprotonation at pH 8.0 outside the vesicle and forms a neutral complex with a potassium ion. Upon diffusion into the intravesicular region at pH 6.8, K+/H+ exchange takes place to re-protonate 2, which then returns to the outside of the vesicle in a protonated form to complete the K+/H+ exchange cycle (Yuan et al. 2024). In the lipid bilayer system, 2 exhibits remarkable selectivity for potassium ions, with an EC50(K+)/EC50(Na+) ratio of 23.4 and a RK+/RNa+ value of 16.0. Moreover, the molecule utilizes the pH gradient present in the mitochondria and lysosomes as a driving force for the selective transmembrane transport of K+/H+ across these organelles’ membranes. The transport of K+/H+ disrupts mitochondrial function, resulting in the dissipation of the membrane potential, elevated ROS production, and the initiation of apoptosis. Additionally, the lysosomal-mediated H+ efflux raises lysosome alkalinity and inhibits late protein degradation, consequently suppressing autophagy. By inducing apoptosis and inhibiting autophagy, 2 selectively eliminates drug-resistant ovarian cancer stem cells, exhibiting cytotoxicity up to 47 times higher than that observed in conventional cancer cells. This and other K+ ionophores have been reviewed (Yuan et al. 2024). The transport of K+/H+ disrupts mitochondrial function, resulting in the dissipation of the membrane potential, elevated ROS production, and the initiation of apoptosis. Additionally, lysosomal-mediated H+ efflux raises lysosome alkalinity and inhibits late protein degradation, consequently suppressing autophagy. By inducing apoptosis and inhibiting autophagy, 2 selectively eliminates drug-resistant ovarian cancer stem cells, exhibiting cytotoxicity up to 47 times higher than that observed in conventional cancer cells.